Pathway figure: tPA-induced NFKB activation in kidney disease
Paper: NF-κB and tPA Signaling in Kidney and Other Diseases. Samantha White, et al. Cells. 2020 Jun;9(6):1348. PMC7348801, F3

Caption: tPA-induced NF-κB activation in kidney disease. Following kidney injury, there is an increased level of tPA, which in turn mediates NF-κB activation in macrophages, leading to increased renal inflammation through three signal pathways: (A) tPA binds to annexin A2 and promotes aggregation of annexin A2 and CD11b leading to activation of the integrin-linked kinase (ILK)/NF-κB pathway and expression of NF-κB-dependent IP-10 and MIP-1 α. (B) tPA activates CD11b-dependent focal adhesion kinase (FAK) and the ras-related C3 botulinum toxin substrate 1 (Rac1) pathway. This novel signal cascade, together with tPA-induced NF-κB signaling, results in increased macrophage motility and ultimately kidney inflammation. (C) tPA promotes macrophage M2 to M1 phenotypic change through an annexin A2 and NF-κB-mediated pathway. Inducible nitric oxide (iNOS), TNF-α, and IL-1β are typical M1 chemokines.
